Curated chemical-gene interactions, Comparative Toxicogenomics Database
Organism: Homo sapiens

Effects on cell and tissue processes:
- the compound results in decreased cellular metabolic process, in Lung, Cell Line, Tumor (PMID 36106371)
- the compound results in increased negative regulation of cell population proliferation, in Macrophages, Cell Line, Tumor (PMID 32112863)

Compound: methyl gallate (MeSH C052082)
